1,8-dinitropyrene
Danio rerio, Comparative Toxicogenomics Database, MeSH C033310

1,8-dinitropyrene results in decreased expression of mRNA:
- myl7 (PMID 28186253)

1,8-dinitropyrene results in increased expression of mRNA:
- nppb (PMID 28186253)

Effects on cell and tissue processes:
- 1,8-dinitropyrene affects chemosensory behavior, in Embryo, Nonmammalian (PMID 29094189)
- [1,8-dinitropyrene affects larval behavior] which affects chemosensory behavior (PMID 29094189)
- [1,8-dinitropyrene affects larval development] which affects circulatory system development, in Body Regions (PMID 29094189)
- 1,8-dinitropyrene affects embryo development, in Embryo, Nonmammalian (PMID 29094189)
- 1,8-dinitropyrene affects larval behavior (PMID 29094189)
- [1,8-dinitropyrene affects larval behavior] which affects optomotor response (PMID 29094189)
- 1,8-dinitropyrene affects larval development, in Yolk Sac (PMID 29094189)
- 1,8-dinitropyrene affects larval development, in Jaw (PMID 29094189)
- 1,8-dinitropyrene affects larval development, in Body Regions (PMID 29094189)
- [1,8-dinitropyrene affects larval development] which affects pectoral fin development, in Body Regions (PMID 29094189)
- [1,8-dinitropyrene affects larval development] which affects pericardium development, in Body Regions (PMID 29094189)
- 1,8-dinitropyrene affects optomotor response, in Embryo, Nonmammalian (PMID 29094189)
- 1,8-dinitropyrene affects regulation of embryonic development, in Embryo, Nonmammalian (PMID 28186253)
